Pathway figure: Interactions of lncRNAs and miRNAs in the context of DMD (Pathway Studio Mammalian Web)
Paper: Exploring lncRNA-Mediated Mechanisms in Muscle Regulation and Their Implications for Duchenne Muscular Dystrophy. Abdolvahab Ebrahimpour Gorji, et al. Int J Mol Sci. 2025 Jul;26(13). PMC12249809, F1
Possible Homo sapiens genes, matched automatically to the figure's text: SPP1, VEGFA, MSTN, MMP9, TNF, TGFB2, MMP2, IGF1, IL6, TGFB1, JAG1, GSK3B, NOS3, LINCMD1, CDKN2A, MIR34C, VIM, MIR31HG, CASP3, MIR1-1, H19, MIR21, PTEN, CASP9, MIR206, MEG3, RHOA, MIR29A, NEAT1, MIR29C, MIR335, XIST, PYCARD, MIR133A1, MEG8, PARP1, DBET, MIR17, MIR379, MIR195

Caption: Interactions of lncRNAs and miRNAs in the context of DMD (Pathway Studio Mammalian Web). Blue markers indicate lncRNAs that, together with miRNAs, are involved in interactions with disease-related genes
